HE_BR-LATE3-24H_DN
Arabidopsis thaliana, PlantGSEA

Down regulated by BR late (between 3 and 24 hours) (Table S 1 PubmedID:15681342)

Collection: Literature

Genes (63):
ACO1, ADF9, AK-HSDH I, AT1G03220, AT1G14210, AT1G23180, AT1G60160, AT1G78820, AT2G02160, AT2G25980, AT2G36950, AT2G41800, AT2G42750, AT2G47780, AT3G04550, AT4G17940, AT4G27450, AT4G33560, AT4G36700, AT4G39040, CA2, CR88, CYP709B3, CYP81F4, ELI3-1,
ELIP2, EMB2421, EMB2762, EMB506, ERF71, EXPA17, FRO3, FSD3, FtsHi1, GBF4, HB1, HSP17.6A, KT2, KUP6, LHCB2.3, LOX1, LRX1, LSMT-L, LTP5, MCM9, MEE14, OPT3, PHR2, PTAC12, PWP2,
RBOHB, RRP41, SEN1, SMO2-2, SNG1, SOT12, SULTR3;2, TOC33, TPPB, TRE1, UCC3, UGT85A2, UMAMIT14
